The Uncharacterized Bacterial Protein-7 (UBP7) Family (TC 9.B.257)
============================================================

Transporter Classification Database family. Class 9: Incompletely Characterized Transport Systems; subclass 9.B: Putative transport proteins.

The Uncharacterized Bacterial Protein-7 (UBP7) Family

The UBP7 Family is a large family consisting of proteins with 4, 5, 6, and 10 TMSs primarily. They may be related to the DMT (2.A.7) Superefamily. However it seems more likely that they are related to family 9.B.74, a putative ABC membrane protein family. Proteins of the UBP7 family belong to the DUF998 domain family. Members are in both cultured bacteria, mostly firmicutes and actinobacteria, but also unculturable bacteria.